3,4-Dimethoxy-5-hydroxyphenethylamine <=> Anhalonidine
KEGG reaction R13738

## Equation
3,4-Dimethoxy-5-hydroxyphenethylamine <=> Anhalonidine
